Ortholog: TRP-like calcium channel
KEGG ortholog K28812
Symbol: P-TRPL, FLC, TRPR, PKD2

Functional classification
  KEGG Orthology (KO) > Brite Hierarchies > Protein families: signaling and cellular processes > Transporters
  Transporters > Other transporters > Pores ion channels

Genes in model organisms
  Saccharomyces cerevisiae (budding yeast): FLC2, FLC3, YOR365C, FLC1
  Schizosaccharomyces pombe (fission yeast): trp1322, pkd2

Cross-references
  GO: 0015230
  TC: 1.A.131.1

References
  Rigamonti M et al. Hypotonic stress-induced calcium signaling in Saccharomyces cerevisiae involves TRP-like transporters on the endoplasmic reticulum membrane. Cell Calcium 57:57-68 (2015) doi:10.1016/j.ceca.2014.12.003
  Protchenko O et al. A screen for genes of heme uptake identifies the FLC family required for import of FAD into the endoplasmic reticulum. J Biol Chem 281:21445-21457 (2006) doi:10.1074/jbc.M512812200
  Wang H et al. A Transient Receptor Potential-like Calcium Ion Channel in the Filamentous Fungus Aspergillus nidulans. J Fungi (Basel) 7:jof7110920 (2021) doi:10.3390/jof7110920
  Koyano T et al. Pkd2, mutations linking to autosomal dominant polycystic kidney disease, localizes to the endoplasmic reticulum and regulates calcium signaling in fission  yeast. Genes Cells 28:811-820 (2023) doi:10.1111/gtc.13069
  Ma Y et al. Transient receptor potential (TRP) and Cch1-Yam8 channels play key roles in the regulation of cytoplasmic Ca2+ in fission yeast. PLoS One 6:e22421 (2011) doi:10.1371/journal.pone.0022421
